Organism: Homo sapiens
Modification: deubiquitination

Substrates and sites (the sources may list a subunit or partner of the modifying enzyme):
- EEF1A1: Lys439 [SIGNOR; PMID 37973952]

Enzyme: USP11
Protein name: Ubiquitin carboxyl-terminal hydrolase 11